A biochemical reaction

Equation
3'-Phosphoadenylyl sulfate + Quercetin 3,3'-bissulfate <=> Adenosine 3',5'-bisphosphate + Quercetin 3,3',7-trissulfate

Compounds
- 3'-Phosphoadenylyl sulfate (C00053, C10H15N5O13P2S)
- Adenosine 3',5'-bisphosphate (C00054, C10H15N5O10P2)
- Quercetin 3,3'-bissulfate (C01155, C15H10O13S2)
- Quercetin 3,3',7-trissulfate (C03897, C15H10O16S3)

Substrate-product pairs
- 3'-Phosphoadenylyl sulfate / Adenosine 3',5'-bisphosphate (RC00007)
- Quercetin 3,3'-bissulfate / Quercetin 3,3',7-trissulfate (RC00128)

Pathways
- Flavone and flavonol biosynthesis (map00944)

Name of this reaction: 3'-phosphoadenylylsulfate:quercetin-3,3'-bissulfate 7-sulfotransferase
KEGG reaction R03289

Enzymes
- quercetin-3,3'-bissulfate 7-sulfotransferase (EC 2.8.2.28)

Comment
- quercetin-3,3'-bissulfate 7-sulfotransferase

Cross-references
- RHEA: 21863
